L-Ala-L-Pro (cpd32295) in ModelSEED biochemistry

formula C8H14N2O3, charge 0, mass 186.21; SMILES C[C@H]([NH3+])C(=O)N1CCC[C@H]1C(=O)[O-]; InChIKey WPWUFUBLGADILS-WDSKDSINSA-N

Synonyms: (2S)-1-[(2S)-2-azaniumylpropanoyl]pyrrolidine-2-carboxylate; AP zwitterion; L-Ala-L-Pro zwitterion; L-alanyl-L-proline; L-alanyl-L-proline zwitterion; alanylproline zwitterion

MetaCyc CPD-20349; ChEBI 155848

Formed in:
- H+ [outside] + L-Ala-L-Pro [outside] <=> H+ [inside] + L-Ala-L-Pro [inside] (rxn55680)